Organism: Bacillus subtilis 168
Source: SubtiWiki

Genes in order:
1. yjgB (BSU_12150): unknown
2. yjgA (BSU_12140): unknown

Activated by: mgsR
Sigma factor: sigB

Operon: yjgB to yjgA operon
